Drug: Bamifylline (INN)
KEGG drug D07491

[Properties]
  Formula: C20H27N5O3
  Exact mass: 385.2114
  Mol weight: 385.46

[Efficacy]
  Bronchodilator, Cardiotonic, Adenosine A1 receptor antagonist

[Targets]
  ADORA1

[Pathways of the targets]
  cGMP-PKG signaling pathway (hsa04022)
  cAMP signaling pathway (hsa04024)
  Neuroactive ligand-receptor interaction (hsa04080)

[Interactions]
  Drug interaction

[Class]
  Respiratory system agent
  DG01616  Xanthine derivative
  DG01609  Xanthine-type bronchodilator

[Classification]
  Anatomical Therapeutic Chemical (ATC) classification > R RESPIRATORY SYSTEM > R03 DRUGS FOR OBSTRUCTIVE AIRWAY DISEASES > R03D OTHER SYSTEMIC DRUGS FOR OBSTRUCTIVE AIRWAY DISEASES > R03DA Xanthines > R03DA08 Bamifylline
  Drug groups > Respiratory system agent > DG01616  Xanthine derivative > DG01609  Xanthine-type bronchodilator > DG01064  Bamifylline
  Target-based classification of drugs > G Protein-coupled receptors > Rhodopsin family > Adenosine > ADORA1

[Comment]
  Xanthine derivative
  ATC code: R03DA08
  Chemical structure group: DG01064

[Cross-references]
  CAS: 2016-63-9
  PubChem: 51091816
  LigandBox: D07491
  NIKKAJI: J7.850F
